Organism: Homo sapiens
Source: CORUM
Cell line: in HEK293T cells
Purification: anti tag coimmunoprecipitation
Reference: PMID 29352114

Subunits (2):
- NUFIP2 (nuclear FMR1 interacting protein 2): FMR1-interacting protein NUFIP2
- RC3H1 (ring finger and CCCH-type domains 1): Roquin-1

Complex: NUFIP2-Roquin1 complex
NUFIP2 increases the binding affinity of Roquin1 (RC3H1) in a ternary complex with ICOS 3'-UTR.
Synonyms: NUFIP2-RC3H1 complex
Functions: mRNA catabolic process; T cell costimulation
